heterolactic fermentation

Organisms with evidence: Clostridium beijerinckii, Arabidopsis thaliana, Escherichia coli str. K-12 substr. MG1655, Lactococcus lactis subsp. lactis, Limosilactobacillus fermentum, Klebsiella pneumoniae, Nicotiana tabacum, Bifidobacterium longum, Saccharomyces cerevisiae, Spinacia oleracea, Bifidobacterium bifidum, Sulfurisphaera tokodaii, Lactococcus lactis, Homo sapiens, Mycoplasmoides pneumoniae M129, Giardia duodenalis, Pyrococcus furiosus, Thermotoga maritima, Mycobacterium tuberculosis H37Rv, Streptococcus mutans, Bacillus subtilis, Methylobacillus flagellatus, Leuconostoc mesenteroides, Synechocystis sp. PCC 6803, Escherichia coli B, Bifidobacterium animalis subsp. lactis, Pinus sylvestris, Solanum tuberosum, Lactobacillus delbrueckii subsp. bulgaricus, Ogataea angusta, Heyndrickxia coagulans, [Candida] boidinii, Hevea brasiliensis, Synechococcus elongatus PCC 7942 = FACHB-805, Methanothermobacter thermautotrophicus str. Delta H, Lactiplantibacillus plantarum, Methylorubrum extorquens AM1, Thermoproteus tenax, Streptococcus sanguinis, Rattus norvegicus, Lacticaseibacillus casei, Chlamydomonas reinhardtii, Leuconostoc mesenteroides subsp. cremoris, Enterococcus faecium, Fructilactobacillus sanfranciscensis, Clostridium acetobutylicum, Paracoccus denitrificans, Roseovarius nubinhibens ISM, Salmonella enterica subsp. enterica serovar Typhimurium str. LT2, Clostridium kluyveri, Methanosarcina thermophila, Pseudomonas putida F1, Clostridium acetobutylicum ATCC 824, Pseudomonas sp. CF600, Bilophila wadsworthia, Corynebacterium glutamicum ATCC 13032, Zea mays, Cupriavidus pinatubonensis JMP134, Lathyrus oleraceus
Source: MetaCyc

Reaction steps:
1. β-D-fructofuranose + ATP => H+ + β-D-fructofuranose 6-phosphate + ADP (EC 2.7.1.4; FRUCTOKINASE-RXN)
   enzyme: fructokinase [Clostridium beijerinckii], encoded by scrK (Q9ZHJ6)
   enzyme: fructokinase [Arabidopsis thaliana], encoded by HXK1 (At4g29130)
   enzyme: fructokinase [Escherichia coli], encoded by mak (b0394); cofactors: Mg2+; inhibited by D-mannosamine (competitive); located in cytosol
   enzyme: fructokinase, gene not recorded; inhibited by β-D-fructofuranose 6-phosphate (noncompetitive), D-fructose, ADP
   enzyme: fructokinase, gene not recorded (protein fructokinase-Ia); cofactors: K+; inhibited by D-fructose
   enzyme: fructokinase, gene not recorded
   enzyme: fructokinase [Lactococcus lactis], encoded by Q09124; cofactors: Mg2+
   enzyme: fructokinase, gene not recorded; inhibited by D-fructose, β-D-fructofuranose 6-phosphate (noncompetitive)
   enzyme: fructokinase [Lactobacillus fermentum], encoded by fruK (Q8KMQ5)
   enzyme: fructokinase, gene not recorded (protein fructose kinase); inhibited by β-D-fructofuranose 6-phosphate (noncompetitive), D-fructose
   enzyme: fructokinase [Klebsiella pneumoniae], encoded by scrK (P26420); located in cytosol
   enzyme: ATP:D-fructose 6-phosphotransferase [Nicotiana tabacum], encoded by Hxk2 (Q6Q8A5); located in chloroplast stroma
   enzyme: fructokinase [Bifidobacterium longum], encoded by frk
2. β-D-fructofuranose 6-phosphate <=> α-D-glucose 6-phosphate (EC 5.3.1.9; PGLUCISOM-RXN)
   enzyme: phosphoglucose isomerase [Arabidopsis thaliana], encoded by PGI1 (At4g24620); located in plastid
   enzyme: glucose-6-phosphate isomerase [Escherichia coli], encoded by pgi (b4025); inhibited by phosphoenolpyruvate (competitive), D-gluconate 6-phosphate; located in cytosol
   enzyme: phosphohexose isomerase, gene not recorded; inhibited by Hg2+, Ni2+, Sr2+, Zn2+, Cd2+, D-gluconate 6-phosphate (competitive), D-ribulose 5-phosphate (competitive), D-ribose 5-phosphate (competitive)
   enzyme: glucose-6-phosphate isomerase [Saccharomyces cerevisiae], encoded by PGI1 (YBR196C)
   enzyme: glucose-6-phosphate isomerase, gene not recorded (protein cytosolic glucose-6-phosphate isomerase)
   enzyme: glucose-6-phosphate isomerase [Spinacia oleracea], encoded by GPIS; located in cytoplasm
   enzyme: glucose-6-phosphate isomerase [Bifidobacterium bifidum], encoded by pgi
   enzyme: glucose-6-phosphate isomerase [Sulfolobus tokodaii], encoded by ST0242 (STK_02420)
   enzyme: glucose-6-phosphate isomerase [Lactobacillus fermentum], encoded by fruI (Q83XM3)
   enzyme: glucose-6-phosphate isomerase [Lactococcus lactis], encoded by pgi (LL2168)
   enzyme: glucose-6-phosphate isomerase [Homo sapiens], encoded by GPI (P06744)
   enzyme: glucose-6-phosphate isomerase [Mycoplasma pneumoniae], encoded by pgi (MPN_250); located in cytosol
   enzyme: glucose-6-phosphate isomerase [Giardia intestinalis], encoded by GL50803_9115 (E2RTY6)
   enzyme: glucose-6-phosphate isomerase [Pyrococcus furiosus], encoded by pgiA (PF0196)
   enzyme: glucose-6-phosphate isomerase [Thermotoga maritima], encoded by pgi (TM_1385)
   enzyme: glucose-6-phosphate isomerase [Mycobacterium tuberculosis], encoded by pgi (Rv0946c); located in inner membrane (sensu Actinobacteria), cytosol
3. D-glucopyranose + ATP => D-glucopyranose 6-phosphate + ADP + H+ (EC 2.7.1.1, 2.7.1.2; GLUCOKIN-RXN)
   enzyme: glucokinase [Streptococcus mutans], encoded by glk (Q8DVE8); activated by Co2+ (allosteric), Mn2+ (allosteric); inhibited by β-D-glucose 6-phosphate (competitive), ADP (noncompetitive)
   enzyme: D-glucopyranose 6-kinase [Homo sapiens], encoded by HK3 (P52790), HK1 (P19367); located in membrane
   enzyme: glucokinase [Escherichia coli], encoded by glk (b2388); inhibited by D-glucosamine, phosphoenolpyruvate (competitive); located in cytosol
   enzyme: hexokinase [Arabidopsis thaliana], encoded by HXK2 (At2g19860), HXK1 (At4g29130)
   enzyme: glucokinase [Saccharomyces cerevisiae], encoded by GLK1 (YCL040W)
   enzyme: glucokinase [Thermotoga maritima], encoded by glk (TM_1469); activated by Co2+ (allosteric), Mn2+ (allosteric), Mg2+ (allosteric)
   enzyme: ATP:D-glucose 6-phosphotransferase [Nicotiana tabacum], encoded by Hxk2 (Q6Q8A5); located in chloroplast stroma
   enzyme: D-glucopyranose 6-kinase [Homo sapiens], encoded by HK2 (P52789); located in mitochondrial outer membrane
   enzyme: α-D-glucopyranose 6-kinase [Homo sapiens], encoded by HK2 (P52789); located in mitochondrial outer membrane
   enzyme: glucokinase [Homo sapiens], encoded by GCK (P35557)
   enzyme: α-D-glucopyranose 6-kinase [Homo sapiens], encoded by HK3 (P52790), HK1 (P19367); located in membrane
   enzyme: glucokinase [Giardia intestinalis], encoded by GL50803_8826 (E2RU42); inhibited by ADP (competitive), β-D-glucose 6-phosphate (competitive)
   enzyme: glucokinase [Bacillus subtilis], encoded by glcK (BSU24850); located in cytosol
4. D-glucopyranose 6-phosphate + NADP+ => 6-phospho D-glucono-1,5-lactone + NADPH + H+ (EC 1.1.1.49; GLU6PDEHYDROG-RXN)
   enzyme: glucose-6-phosphate dehydrogenase [Methylobacillus flagellatus], encoded by zwf (Q9L9P7); inhibited by ATP, D-ribulose 5-phosphate
   enzyme: glucose-6-phosphate dehydrogenase [Saccharomyces cerevisiae], encoded by ZWF1 (YNL241C)
   enzyme: NADP+-dependent glucose-6-phosphate dehydrogenase [Escherichia coli], encoded by zwf (b1852); inhibited by NADPH (competitive); located in cytosol
   enzyme: glucose-6-phosphate 1-dehydrogenase [Leuconostoc mesenteroides], encoded by zwf (P11411); inhibited by pyridoxal 5'-phosphate (competitive), 1-fluoro-2,4-dinitrobenzene
   enzyme: glucose-6-phosphate 1-dehydrogenase [Homo sapiens], encoded by G6PD (P11413)
   follows step 2
5. 6-phospho D-glucono-1,5-lactone + H2O => H+ + D-gluconate 6-phosphate (EC 3.1.1.31; 6PGLUCONOLACT-RXN)
   enzyme: 6-phosphogluconolactonase [Homo sapiens], encoded by H6PD (O95479); located in endoplasmic reticulum
   enzyme: 6-phosphogluconolactonase, gene not recorded
   enzyme: 6-phosphogluconolactonase [Homo sapiens], encoded by PGLS (O95336)
   enzyme: 6-phosphogluconolactonase [Escherichia coli], encoded by pgl (b0767); located in cytosol
   enzyme: 6-phosphogluconolactonase [Arabidopsis thaliana], encoded by AT5G24400; located in peroxisome, chloroplast
6. D-gluconate 6-phosphate + NAD(P)+ => D-ribulose 5-phosphate + CO2 + NAD(P)H (EC 1.1.1.351; 6PGLUCONDEHYDROG-RXN)
   enzyme: phosphogluconate dehydrogenase [NAD(P)+-dependent, decarboxylating], gene not recorded
7. D-ribulose 5-phosphate <=> D-xylulose 5-phosphate (EC 5.1.3.1; RIBULP3EPIM-RXN)
   enzyme: ribulose-phosphate 3-epimerase [Mycoplasma pneumoniae], encoded by rpe (MPN_251)
   enzyme: ribulose phosphate 3-epimerase, gene not recorded
   enzyme: pentose-5-phosphate 3-epimerase, gene not recorded
   enzyme: ribulose-phosphate 3-epimerase [Escherichia coli], encoded by rpe (b3386); cofactors: Fe2+; located in cytosol
   enzyme: pentose-5-phosphate 3-epimerase [Synechocystis sp. PCC 6803], encoded by rpe
   enzyme: pentose-5-phosphate 3-epimerase [Escherichia coli], encoded by rpe
8. phosphate + D-xylulose 5-phosphate => H2O + D-glyceraldehyde 3-phosphate + acetyl phosphate (EC 4.1.2.9; PHOSPHOKETOLASE-RXN)
   enzyme: xylulose-5-phosphate phosphoketolase [Bifidobacterium longum], encoded by xfp (Q8G5P5)
   enzyme: D-xylulose-5-phosphate D-glyceraldehyde-3-phosphate-lyase (adding phosphate; acetyl-phosphate-forming) [Leuconostoc mesenteroides], encoded by LEUM_1961 (Q5RLY5); cofactors: thiamine diphosphate
   enzyme: D-xylulose 5-phosphate phosphoketolase [Bifidobacterium animalis], encoded by xfp (Balat_0971)
9. D-glyceraldehyde 3-phosphate + phosphate + NAD+ <=> H+ + 3-phospho-D-glyceroyl phosphate + NADH (EC 1.2.1.12; GAPOXNPHOSPHN-RXN)
   enzyme: glyceraldehyde-3-phosphate dehydrogenase [Thermotoga maritima], encoded by gap (TM_0688); inhibited by L-glyceraldehyde 3-phosphate (allosteric), arsenate (allosteric), D-glyceraldehyde 3-phosphate (allosteric); located in cytosol
   enzyme: NAD-dependent glyceraldehyde-3-phosphate dehydrogenase [Pinus sylvestris], encoded by GapCp1 (O65876); located in chloroplast
   enzyme: glyceraldehyde-3-phosphate dehydrogenase [Mycoplasma pneumoniae], encoded by gapA (MPN_430); located in cytosol
   enzyme: glyceraldehyde 3-phosphate dehydrogenase [Arabidopsis thaliana], encoded by GapA-1 (At3g26650)
   enzyme: NAD+-dependent glyceraldehyde-3-phosphate dehydrogenase [Streptococcus mutans], encoded by gapC (Q8DVV3); inhibited by NADH (competitive), β-D-fructose 1,6-bisphosphate (competitive), cyclic-AMP (competitive), AMP (competitive), ADP (competitive), ATP (competitive), phosphoenolpyruvate (noncompetitive)
   enzyme: glyceraldehyde 3-phosphate dehydrogenase [Solanum tuberosum], encoded by GAPC (Q8LK04)
   enzyme: glyceraldehyde-3-phosphate dehydrogenase, gene not recorded (protein GAP)
   enzyme: glyceraldehyde-3-phosphate dehydrogenase [Lactobacillus delbrueckii], encoded by gap (O32755)
   enzyme: glyceraldehyde-3-phosphate dehydrogenase [Escherichia coli], encoded by gapA (b1779); activated by arsenate; inhibited by iodoacetate; located in cytosol
   enzyme: glyceraldehyde 3-phosphate dehydrogenase, gene not recorded (protein glyceraldehyde 3-phosphate dehydrogenase subunit); inhibited by Cu2+, Hg2+, p-chloromercuribenzoate, iodoacetamide
   enzyme: glyceraldehyde-3-phosphate dehydrogenase [Ogataea angusta], encoded by GPD (HPODL_04957)
   enzyme: glyceraldehyde-3-phosphate dehydrogenase [Homo sapiens], encoded by GAPDHS (HSD-35)
   enzyme: NAD-dependent glyceraldehyde-3-phosphate dehydrogenase, gene not recorded; inhibited by NADH (competitive), 2,3-diphospho-D-glycerate (competitive)
   enzyme: glyceraldehyde-3-phosphate dehydrogenase [Homo sapiens], encoded by GAPDH (CDABP0047); located in cytoplasm
   enzyme: glyceraldehyde-3-phosphate dehydrogenase [Bacillus coagulans], encoded by gap
10. 3-phospho-D-glyceroyl phosphate + ADP <=> 3-phospho-D-glycerate + ATP (EC 2.7.2.3; PHOSGLYPHOS-RXN)
   enzyme: phosphoglycerate kinase [Homo sapiens], encoded by PGK2 (P07205); located in cytosol
   enzyme: phosphoglycerate kinase [Escherichia coli], encoded by pgk (b2926); cofactors: Mg2+; located in cytosol
   enzyme: phosphoglycerate kinase [Candida boidinii], encoded by PGK (Q5KTR2)
   enzyme: phosphoglycerate kinase [Thermotoga maritima], encoded by pgk (TM_0689); located in cytosol
   enzyme: 3-phosphoglycerate kinase, gene not recorded (protein cytosolic 3-phosphoglycerate kinase); inhibited by ATP
   enzyme: phosphoglycerate kinase [Mycoplasma pneumoniae], encoded by pgk (MPN_429); located in cytosol
   enzyme: phosphoglycerate kinase [Homo sapiens], encoded by PGK1 (MIG10)
   enzyme: 3-phosphoglycerate kinase [Spinacia oleracea], encoded by PGK1 (P29409); inhibited by ATP; located in chloroplast
   enzyme: phosphoglycerate kinase [Lactobacillus delbrueckii], encoded by pgk (O32756)
   enzyme: phosphoglycerate kinase [Synechocystis sp. PCC 6803], encoded by pgk; located in cytosol
11. 3-phospho-D-glycerate <=> 2-phospho-D-glycerate (EC 5.4.2.11; RXN-15513)
   enzyme: 2,3-bisphosphoglycerate-dependent phosphoglycerate mutase [Saccharomyces cerevisiae], encoded by GPM1 (YKL152C); cofactors: 2,3-diphospho-D-glycerate
   enzyme: 2,3-bisphosphoglycerate-dependent phosphoglycerate mutase [Homo sapiens], encoded by BPGM (P07738), PGAM2 (P15259); cofactors: 2,3-diphospho-D-glycerate
   enzyme: 2,3-bisphosphoglycerate-dependent phosphoglycerate mutase [Homo sapiens], encoded by PGAM1 (CDABP0006); cofactors: 2,3-diphospho-D-glycerate; located in cytosol
   enzyme: phosphoglycerate mutase [Escherichia coli], encoded by gpmA (b0755); cofactors: 2,3-diphospho-D-glycerate; inhibited by vanadate, phosphate, K+; located in cytosol
   enzyme: 2,3-bisphosphoglycerate-dependent phosphoglycerate mutase [Thermotoga maritima], encoded by apgM (TM_1774); cofactors: 2,3-diphospho-D-glycerate
12. 2-phospho-D-glycerate <=> phosphoenolpyruvate + H2O (EC 4.2.1.11; 2PGADEHYDRAT-RXN)
   enzyme: phosphoglycerate enolase [Homo sapiens], encoded by ENO2 (P09104), ENO3 (P13929), ENO1 (P06733); located in cytosol
   enzyme: enolase [Pyrococcus furiosus], encoded by eno (PF0215); cofactors: Mn2+, Mg2+; inhibited by citrate (competitive), D-threo-isocitrate
   enzyme: enolase [Saccharomyces cerevisiae], encoded by ENO2 (YHR174W)
   enzyme: enolase, gene not recorded (protein cytosolic enolase); activated by Mg2+; inhibited by diphosphate (competitive), Ni2+ (competitive), 2-phosphoglycolate (competitive), fluoride, Ca2+ (noncompetitive)
   enzyme: enolase, gene not recorded (protein Eno); cofactors: Mg2+; inhibited by phosphate (competitive), fluoride (competitive)
   enzyme: enolase [Hevea brasiliensis], encoded by ENO1 (Q9LEJ0)
   enzyme: enolase [Synechococcus elongatus], encoded by eno (Synpcc7942_0639)
   enzyme: enolase, gene not recorded
   enzyme: phosphopyruvate hydratase [Methanothermobacter thermautotrophicus], encoded by eno (MTH_43)
   enzyme: enolase [Escherichia coli], encoded by eno (b2779); cofactors: Mg2+; inhibited by fluoride; located in cytosol, extracellular space, cytoskeleton
   enzyme: enolase [Streptococcus mutans], encoded by eno (SMU_1247); activated by Mg2+ (allosteric); inhibited by fluoride (competitive), fluoride (noncompetitive), acidulated phosphate fluoride (competitive)
   enzyme: enolase [Mycoplasma pneumoniae], encoded by eno (MPN_606)
   enzyme: enolase [Lactobacillus plantarum], encoded by eno (Q5NJY7)
   enzyme: enolase [Arabidopsis thaliana], encoded by LOC2 (At2g36530); located in cytoplasm
   enzyme: enolase, gene not recorded (protein plastidic enolase); activated by Mg2+; inhibited by Ca2+ (competitive), 2-phosphoglycolate (competitive), diphosphate (competitive), fluoride, Ni2+ (competitive)
   enzyme: enolase [Thermotoga maritima], encoded by eno; located in cytosol
   enzyme: enolase [Methylobacterium extorquens], encoded by eno
13. H+ + phosphoenolpyruvate + ADP => pyruvate + ATP (EC 2.7.1.40; PEPDEPHOS-RXN)
   enzyme: pyruvate kinase, gene not recorded (protein pyruvate kinase α subunit + pyruvate kinase β subunit); cofactors: K+, Mg2+; activated by D-gluconate 6-phosphate (allosteric); inhibited by oxalate, 2-oxoglutarate, citrate
   enzyme: pyruvate kinase, gene not recorded (protein pyruvate kinase subunit); activated by Co2+ (allosteric), Mn2+ (allosteric), Mg2+ (allosteric), phosphoenolpyruvate (allosteric)
   enzyme: pyruvate kinase, gene not recorded (protein pyruvate kinase subunit); cofactors: K+, Mg2+; inhibited by β-D-fructose 1,6-bisphosphate, L-glutamate (allosteric), ATP (allosteric)
   enzyme: pyruvate kinase [Escherichia coli], encoded by pykF (b1676); cofactors: K+, Mg2+; activated by Ca2+, β-D-fructose 1,6-bisphosphate (allosteric), PTSH-MONOMER (allosteric); inhibited by ATP, Ca2+, GTP, succinyl-CoA; located in cytosol
   enzyme: pyruvate kinase [Synechococcus elongatus], encoded by pyk (Q31S39)
   enzyme: pyruvate kinase, gene not recorded (protein pyruvate kinase subunit); activated by Mg2+ (allosteric), Mn2+ (allosteric), β-D-fructose 1,6-bisphosphate (allosteric), ammonium (allosteric), K+ (allosteric); inhibited by phosphate (allosteric)
   enzyme: pyruvate kinase [Lactococcus lactis], encoded by pyk (LL1332); cofactors: Mg2+; activated by β-D-fructose 1,6-bisphosphate (allosteric)
   enzyme: pyruvate kinase [Homo sapiens], encoded by PKLR (P30613)
   enzyme: pyruvate kinase, gene not recorded; cofactors: K+, Mg2+; activated by L-aspartate (allosteric); inhibited by L-glutamate (allosteric), rutin, oxalate, quercetin
   enzyme: pyruvate kinase [Escherichia coli], encoded by pykA (b1854); cofactors: K+, Mg2+; activated by D-ribose 5-phosphate, AMP (allosteric), D-glucose 6-phosphate; inhibited by phosphate (noncompetitive); located in cytosol
   enzyme: pyruvate kinase [Thermotoga maritima], encoded by pyk (TM_0208)
   enzyme: pyruvate kinase, gene not recorded (protein pyruvate kinase subunit); cofactors: K+, Mg2+; activated by L-aspartate, CMP (allosteric), GMP, AMP, phosphate, L-tryptophan, GDP, 3-phospho-D-glycerate, UDP (allosteric); inhibited by oxalate (competitive), ATP (competitive), fumarate, ATP (noncompetitive), oxalate (noncompetitive), Ni2+, Ca2+, citrate
   enzyme: pyruvate kinase [Homo sapiens], encoded by PKM2 (P14618); located in cytosol
   enzyme: pyruvate kinase, gene not recorded
   enzyme: pyruvate kinase, gene not recorded; cofactors: Mn2+, Mg2+; activated by glucose-1,6-bisphosphate, β-D-fructose 1,6-bisphosphate, cyclic-AMP; inhibited by ADP, ATP, L-alanine (allosteric), Ca2+
   enzyme: pyruvate kinase [Thermoproteus tenax], encoded by pyk
   enzyme: pyruvate kinase [Pyrococcus furiosus], encoded by PF1188
   enzyme: pyruvate kinase [Streptococcus sanguinis], encoded by pykF
14. pyruvate + NADH + H+ <=> (S)-lactate + NAD+ (EC 1.1.1.27; L-LACTATE-DEHYDROGENASE-RXN)
   enzyme: L-lactate dehydrogenase [Bifidobacterium longum], encoded by ldh2 (BLLJ_1290); activated by β-D-fructose 1,6-bisphosphate (allosteric)
   enzyme: lactate dehydrogenase [Rattus norvegicus], encoded by Ldha (P04642)
   enzyme: L-lactate dehydrogenase, gene not recorded; activated by glycerol 2-phosphate, 3-phospho-D-glycerate; inhibited by ADP, UTP, NAD+, GTP, oxalate, ATP, phosphoenolpyruvate
   enzyme: L-lactate dehydrogenase [Mycoplasma pneumoniae], encoded by ldh (MPN_674)
   enzyme: L-lactate dehydrogenase [Streptococcus mutans], encoded by ldh (SMU_1115); activated by β-D-fructose 1,6-bisphosphate (allosteric); inhibited by oxamate (competitive)
   enzyme: L-lactate dehydrogenase [Lactobacillus casei], encoded by ldh (P00343); cofactors: NAD+; activated by β-D-fructose 1,6-bisphosphate (allosteric); inhibited by ADP, D-gluconate 6-phosphate, glycerone phosphate, ATP
   enzyme: L-lactate dehydrogenase, gene not recorded (protein Ldh); activated by β-D-fructose 1,6-bisphosphate; inhibited by Mn2+, Co2+, Zn2+, Cd2+
   enzyme: L-lactate dehydrogenase [Thermotoga maritima], encoded by ldh
15. pyruvate + NADH + H+ <=> (R)-lactate + NAD+ (EC 1.1.1.28; DLACTDEHYDROGNAD-RXN)
   enzyme: D-lactate dehydrogenase [Chlamydomonas reinhardtii], encoded by LDH1 (B0LUZ5)
   enzyme: D-lactate dehydrogenase, gene not recorded (protein D-lactate dehydrogenase subunit); inhibited by arsenate, Mg2+, hydroxylamine, ATP, 2,4-dinitrophenol, EDTA, azide
   enzyme: D-lactate dehydrogenase [Leuconostoc mesenteroides], encoded by D-ldh (P51011)
   enzyme: D-lactate dehydrogenase [Lactobacillus plantarum], encoded by ldhD (lp_2057); cofactors: NAD+
   enzyme: D-lactate dehydrogenase [Escherichia coli], encoded by ldhA (b1380); activated by 2-oxobutanoate, pyruvate (allosteric); inhibited by ATP, oxamate (mixed); located in cytosol
   enzyme: D-lactate dehydrogenase [Enterococcus faecium], encoded by vanH (Q7B609)
   follows step 13
16. acetyl phosphate + coenzyme A <=> phosphate + acetyl-CoA (EC 2.3.1.8; PHOSACETYLTRANS-RXN)
   enzyme: phosphotransacetylase [Lactobacillus sanfranciscensis], encoded by pta (Q9F1X6)
   enzyme: phosphotransacetylase [Clostridium acetobutylicum], encoded by pta (CA_C1742); activated by K+, ammonium; inhibited by Na+
   enzyme: phosphate acetyltransferase [Escherichia coli], encoded by pta (b2297); activated by phosphoenolpyruvate, pyruvate; inhibited by NADH (noncompetitive), pyruvate, NADPH (noncompetitive), phosphoenolpyruvate, ATP (noncompetitive), ADP (noncompetitive); located in cytosol
   enzyme: phosphotransacetylase, gene not recorded; cofactors: K+; inhibited by phosphate, Na+, sulfate, arsenate
   enzyme: phosphate acetyltransferase [Mycoplasma pneumoniae], encoded by pta (MPN_428); located in cytosol
   enzyme: phosphotransacetylase, gene not recorded
   enzyme: phosphate acetyltransferase [Paracoccus denitrificans], encoded by pta (P39197)
   enzyme: phosphate acetyltransferase, gene not recorded
   enzyme: phosphate acetyltransferase [Roseovarius nubinhibens], encoded by pta (A3SR26)
   enzyme: phosphate acetyltransferase [Escherichia coli], encoded by eutD (b2458); activated by pyruvate; located in cytosol
   enzyme: phosphate acetyltransferase [Chlamydomonas reinhardtii], encoded by PAT2 (A8IZZ9); located in chloroplast
   enzyme: phosphate acetyltransferase [Thermotoga maritima], encoded by pta (TM_1130); activated by Mg2+, ammonium chloride; inhibited by ammonium sulfate; located in cytosol
   enzyme: phosphate acetyltransferase [Salmonella enterica], encoded by pduL (STM2047)
   enzyme: phosphate acetyltransferase [Clostridium kluyveri], encoded by pta (A5N801)
   enzyme: phosphate acetyltransferase [Methanosarcina thermophila], encoded by pta; located in plasma membrane
   follows step 8
17. acetyl-CoA + NADH + H+ <=> acetaldehyde + coenzyme A + NAD+ (EC 1.2.1.10; ACETALD-DEHYDROG-RXN)
   enzyme: acylating aldehyde dehydrogenase [Pseudomonas putida], encoded by todI (Q51949)
   enzyme: acetaldehyde dehydrogenase [Clostridium acetobutylicum], encoded by adhE (CA_P0162)
   enzyme: acetaldehyde dehydrogenase [Escherichia coli], encoded by adhE (b1241); cofactors: Fe2+; activated by a thiol, 3-pyridinecarboxaldehyde adenine dinucleotide, NAD+; inhibited by AMP (competitive), guaiacol, ADP-D-ribose, benzaldehyde (competitive), AMP; located in cytosol
   enzyme: acetaldehyde dehydrogenase (acetylating) [Salmonella enterica], encoded by eutE (STM2463)
   enzyme: acetaldehyde dehydrogenase (acetylating) [Escherichia coli], encoded by mhpF (b0351); inhibited by acetaldehyde (competitive); located in cytosol
   enzyme: acetaldehyde dehydrogenase [Chlamydomonas reinhardtii], encoded by ADH1 (A8JI07); located in chloroplast
   enzyme: acetaldehyde dehydrogenase [Escherichia coli], encoded by eutE (b2455); located in cytosol
   enzyme: acetaldehyde dehydrogenase, gene not recorded
   enzyme: aldehyde dehydrogenase, gene not recorded
   enzyme: acetaldehyde dehydrogenase (acylating) [Pseudomonas sp. CF600], encoded by dmpF (Q52060)
   enzyme: acetaldehyde dehydrogenase (acetylating) [Bilophila wadsworthia], encoded by adhE (HMPREF0179_00640)
   enzyme: acetaldehyde dehydrogenase [Pseudomonas putida], encoded by cmtH
18. acetaldehyde + NADH + H+ <=> ethanol + NAD+ (EC 1.1.1.1; ALCOHOL-DEHYDROG-RXN)
   enzyme: alcohol dehydrogenase, gene not recorded
   enzyme: alcohol dehydrogenase [Clostridium acetobutylicum], encoded by adhE (CA_P0162)
   enzyme: ethanol dehydrogenase [Corynebacterium glutamicum], encoded by fadH (Q8NTI8); activated by Zn2+; inhibited by EDTA
   enzyme: alcohol dehydrogenase [Saccharomyces cerevisiae], encoded by ADH5 (YBR145W)
   enzyme: alcohol dehydrogenase [Zea mays], encoded by ADH1 (P00333)
   enzyme: alcohol dehydrogenase [Chlamydomonas reinhardtii], encoded by ADH1 (A8JI07); located in chloroplast
   enzyme: ethanol dehydrogenase [Saccharomyces cerevisiae], encoded by ADH1 (YOL086C), ADH3 (YMR083W), ADH2 (YMR303C)
   enzyme: ethanol:NAD+ oxidoreductase [Homo sapiens], encoded by ADH1B (P00325); inhibited by N-isopropylformamide, a sulfoxide, 4-methylpyrazole
   enzyme: ethanol dehydrogenase, gene not recorded
   enzyme: ethanol dehydrogenase [Ralstonia eutropha], encoded by furX (Q46UZ9)
   enzyme: NAD-dependent alcohol dehydrogenase [Streptococcus mutans], encoded by adhE (P72480)
   enzyme: ethanol dehydrogenase [Escherichia coli], encoded by adhE (b1241); cofactors: Fe2+; activated by 3-pyridinecarboxaldehyde adenine dinucleotide, NAD+, a thiol; inhibited by AMP, ADP-D-ribose, AMP (competitive), guaiacol, benzaldehyde (competitive); located in cytosol
   enzyme: alcohol dehydrogenase [Solanum tuberosum], encoded by ADH1 (P14673)
   enzyme: ethanol dehydrogenase [Escherichia coli], encoded by adhP (b1478); inhibited by 4-methylpyrazole (noncompetitive), pyrazole (noncompetitive); located in cytosol
   enzyme: alcohol dehydrogenase, gene not recorded; inhibited by pyrazole
   enzyme: alcohol dehydrogenase [Pisum sativum], encoded by adh (P12886)
   enzyme: alcohol dehydrogenase [Nicotiana tabacum], encoded by ADH2 (Q6IVK8)
   enzyme: alcohol dehydrogenase [Salmonella enterica], encoded by eutG

Genes (92): scrK, HXK1, mak, Q09124, fruK, Hxk2, frk, PGI1, pgi, GPIS, ST0242, fruI, GPI, GL50803_9115, pgiA, glk, HK3, HK1, HXK2, GLK1, HK2, GCK, GL50803_8826, glcK, zwf, ZWF1, G6PD, H6PD, PGLS, pgl, AT5G24400, rpe, xfp, LEUM_1961, gap, GapCp1, gapA, GapA-1, gapC, GAPC, GPD, GAPDHS, GAPDH, PGK2, pgk, PGK, PGK1, GPM1, BPGM, PGAM1, gpmA, apgM, PGAM2, ENO2, eno, ENO1, ENO3, LOC2, pykF, pyk, PKLR, pykA, PKM2, PF1188, ldh2, Ldha, ldh, LDH1, D-ldh, ldhD, ldhA, vanH, pta, eutD, PAT2, pduL, todI, adhE, eutE, mhpF, ADH1, dmpF, cmtH, fadH, ADH5, ADH1B, ADH3, furX, adhP, adh, ADH2, eutG

Identifier: P122-PWY
Synonyms: lactate heterofermentation; glucose fermentation to lactate; phosphoketolase pathway; lactic acid heterofermentation; glucose fermentation to lactic acid
Pathway class: Fermentation to Lactate; Pyruvate Fermentation to Ethanol
Expected taxonomic range: Bacillota
